Organism: Legionella pneumophila (strain Lens)

Member: Glycerol-3-phosphate dehydrogenase [NAD(P)+], gene gpsA (lpl2228), UniProt Q5WUE0, EC 1.1.1.94
  dihydroxyacetone phosphate + NADH + H(+) => sn-glycerol 3-phosphate + NAD(+) [RHEA:11092]
  dihydroxyacetone phosphate + NADPH + H(+) => sn-glycerol 3-phosphate + NADP(+) [RHEA:11096]
  Location: Cytoplasm
  Evidence for the pathway: by sequence model

Pathway: glycerophospholipid metabolism (membrane lipid metabolism) in Legionella pneumophila (strain Lens).
